Spo7 sequence LLI is required for Nem1-Spo7/Pah1 phosphatase cascade function in yeast lipid metabolism
The Spo7 sequence LLI is required for Nem1-Spo7/Pah1 phosphatase cascade function in yeast lipid metabolism. Mona Mirheydari, et al. J Biol Chem. 2020 Aug 14;295(33):11473-11485. PMC7450139, F1

Model for Pah1 localization and stability regulated by phosphorylation and dephosphorylation and for its role in lipid synthesis. The expression of PAH1 is regulated during growth by nutrient status as mediated by the Opi1/Ino2-Ino4 (Henry) regulatory circuit and transcription factors Gis1, Rph1, and Zap1 (, ). Pah1 is phosphorylated (small white circles) by multiple protein kinases in the cytosol and translocates to the nuclear/ER membrane through its dephosphorylation by the Nem1-Spo7 complex (, ). Dephosphorylated Pah1 that is associated with the nuclear/ER membrane via its amphipathic helix () catalyzes the conversion of PA to DAG (), which is converted to TAG for storage in lipid droplets (LDs). The DAG is also used for the synthesis of phosphatidylcholine or phosphatidylethanolamine via the Kennedy pathway when cells are supplemented with choline or ethanolamine (, ). Unphosphorylated/dephosphorylated Pah1 or protein kinase C (PKC)-phosphorylated Pah1 () is degraded by the 20S proteasome (indicated by the dashed-line arrows) ().
